EC 3.4.13.9: Xaa-Pro dipeptidase (BRENDA) (part 7 of 7)
Reaction: hydrolysis of Xaa-/-Pro dipeptides; also acts on aminoacyl-hydroxyproline analogs. No action on Pro-Pro

Protein in Pyrococcus horikoshii DSM 12428: PH0974 (O58691) [Theriot 2011]
Substrates and products in Pyrococcus horikoshii DSM 12428: Gly-Pro + H2O -> Gly + Pro [Theriot 2011]; Leu-Pro + H2O -> Leu + Pro [Theriot 2011]; Met-Pro + H2O -> Met + Pro [Theriot 2011]; Phe-Pro + H2O -> Phe + Pro [Theriot 2011]; Val-Pro + H2O -> Val + Pro [Theriot 2011]

Protein in Mycobacterium tuberculosis ATCC 25618: pepE (P9WHS7) [Are 2017a]
Substrates and products in Mycobacterium tuberculosis ATCC 25618: Leu-Pro + H2O -> Leu + Pro (best substrate) [Are 2017a]; Met-Pro + H2O -> Met + Pro [Are 2017a]; decreasing order of preference for the N-terminal residue of the Xaa-Pro dipeptides in presence of Mn2+ ions is Leu, Pro, Phe, Met, Arg, Lys, Ile, Ser, His, Ala, Gly, Val, Asp while in that of Zn2+ ions is Leu, Phe, Met, Pro, Arg, Lys, Ala, Ile, Ser, Gly, Val, Asp [Are 2017a]; Phe-Pro + H2O -> Phe + Pro [Are 2017a]; Ser-Pro + H2O -> Ser + Pro [Are 2017a]

Protein in Lactobacillus gasseri ATCC 33323 / Lactobacillus gasseri me-284: studied in [Miyabe 2015]
Substrates and products in Lactobacillus gasseri ATCC 33323 / Lactobacillus gasseri me-284: Gly-Pro-4-nitroanilide + H2O -> Gly + Pro-4-nitroanilide [Miyabe 2015]; the enzyme is likely a serine proteinase [Miyabe 2015]; Phe-Pro-Gly-Pro-Ile + H2O -> Phe + Pro-Gly-Pro-Ile [Miyabe 2015]; Tyr-Pro-Phe-Pro-Gly-Pro-Ile + H2O -> Tyr + Pro-Phe-Pro-Gly-Pro-Ile (i.e. BCM-7, beta-casomorphin 7) [Miyabe 2015]

Protein in Cricetulus griseus: studied in [Miltyk 2005]
Metals and ions in Cricetulus griseus: Mn2+ (stabilization of enzyme against inhibition by Ni2+) [Miltyk 2005]
Inhibitors (-) in Cricetulus griseus: NiCl2 (specific inhibition of enzyme activity in situ. Increasing concentration of Mn2+ stabilizes against Ni2+ inhibition) [Miltyk 2005]
Source tissue in Cricetulus griseus: CHO-K1 cell [Miltyk 2005]

Protein in Pyrococcus furiosus ATCC 43587 / Pyrococcus furiosus JCM 8422 / Pyrococcus furiosus Vc1: pepQ (P81535) [Are 2018]
Substrates and products in Pyrococcus furiosus ATCC 43587 / Pyrococcus furiosus JCM 8422 / Pyrococcus furiosus Vc1: Met-Ala-Ala + H2O -> Met + Ala-Ala [Are 2018]; Met-Pro + H2O -> Met + Pro [Are 2018]; Met-Pro-Ala + H2O -> Met + Pro-Ala [Are 2018]

Protein in Alteromonas sp. JD6.5: studied in [Theriot 2009, Vyas 2010]
Substrates and products in Alteromonas sp. JD6.5: OPAA-2 can hydrolyze organophosphorus acid nerve agents, such as sarin and soman. OPAA-2 has been reclassified as a prolidase because it can also efficiently hydrolyze X-Pro dipeptides. The enzyme OPAA-2 shows activity with P-F, P-C and P-O bonds. It can also preferentially cleave the dipeptides Leu-Pro and Ala-Pro and is specific for dipeptides with proline in the C-terminal position, but shows no activity with the substrates Pro-Leu and Pro-Gly [Theriot 2009]; the bifunctional enzyme is active on the nerve agent organophosphate substrate diisopropyl fluorophosphate, DFP, producing N,N'-diisopropyldiamidophosphate, binding structure modelling, overview [Vyas 2010]

Protein in Lacticaseibacillus casei IFPL 731: studied in [Theriot 2009]
Substrates and products in Lacticaseibacillus casei IFPL 731: the enzyme from Lactococcus casei can also cleave substrates without a prolyl residue [Theriot 2009]

Protein in Xanthomonas campestris pv. campestris ATCC 33913 / Xanthomonas campestris pv. campestris LMG 568 / Xanthomonas campestris pv. campestris NCPPB 528 / Xanthomonas campestris pv. campestris P 25: pepQ (Q8P839) [Kumar 2014b]
Substrates and products in Xanthomonas campestris pv. campestris ATCC 33913 / Xanthomonas campestris pv. campestris LMG 568 / Xanthomonas campestris pv. campestris NCPPB 528 / Xanthomonas campestris pv. campestris P 25: Xaa-Pro dipeptidase (XPD) specifically cleaves a trans Xaa-Pro peptide bond in dipeptides with a prolyl residue at the carboxy-terminus [Kumar 2014b]

Substrates and products in Lactococcus cremoris AM2: Leu-Pro + H2O -> Leu + Pro [Booth 1990]

Protein in Xanthomonas campestris ATCC 33913 / Xanthomonas campestris DSM 3586: pepQ (Q8P839) [Kumar 2014a]

References:
[Booth 1990] Booth, M.; Donnelly, W.J.; Fhaolain, I.N.; Jennings, P.V.; O'Cuinn, G. Proline-specific peptidases of Streptococcus cremoris AM2 (1990), J. Dairy Res., 57, 79-88.
[Miltyk 2005] Miltyk, W.; Surazynski, A.; Kasprzak, K.S.; Fivash, M.J.; Buzard, G.S.; Phang, J.M. Inhibition of prolidase activity by nickel causes decreased growth of proline auxotrophic CHO cells (2005), J. Cell. Biochem., 94, 1210-1217.
[Theriot 2009] Theriot, C.M.; Tove, S.R.; Grunden, A.M. Biotechnological applications of recombinant microbial prolidases (2009), Adv. Appl. Microbiol., 68, 99-132.
[Vyas 2010] Vyas, N.K.; Nickitenko, A.; Rastogi, V.K.; Shah, S.S.; Quiocho, F.A. Structural insights into the dual activities of the nerve agent degrading organophosphate anhydrolase/prolidase (2010), Biochemistry, 49, 547-559.
[Theriot 2011] Theriot, C.M.; Semcer, R.L.; Shah, S.S.; Grunden, A.M. Improving the catalytic activity of hyperthermophilic Pyrococcus horikoshii prolidase for detoxification of organophosphorus nerve agents over a broad range of temperatures (2011), Archaea, 2011, 565127.
[Kumar 2014a] Kumar, A.; Are, V.; Ghosh, B.; Agrawal, U.; Jamdar, S.; Makde, R.; Sharma, S. Crystallization and preliminary X-ray diffraction analysis of Xaa-Pro dipeptidase from Xanthomonas campestris (2014), Acta Crystallogr. Sect. F, 70, 1268-1271.
[Kumar 2014b] Kumar, A.; Are, V.N.; Ghosh, B.; Agrawal, U.; Jamdar, S.N.; Makde, R.D.; Sharma, S.M. Crystallization and preliminary X-ray diffraction analysis of Xaa-Pro dipeptidase from Xanthomonas campestris (2014), Acta Crystallogr. Sect. F, 70, 1268-1271.
[Are 2017a] Are, V.N.; Kumar, A.; Kumar, S.; Goyal, V.D.; Ghosh, B.; Bhatnagar, D.; Jamdar, S.N.; Makde, R.D. Crystal structure and biochemical investigations reveal novel mode of substrate selectivity and illuminate substrate inhibition and allostericity in a subfamily of Xaa-Pro dipeptidases (2017), Biochim. Biophys. Acta, 1865, 153-164 .
[Miyabe 2015] Miyabe, R.; Takahashi, Y.; Matsufuji, H.; Ogihara, J.; Ito, K.; Kawai, Y.; Masuda, T.; Suzuki, K.; Oda, M. Purification and partial characterization of an X-prolyl-dipeptidyl aminopeptidase from lactobacillus gasseri me-284 (2015), Food Sci. Technol. Res., 21, 445-451 .
[Are 2018] Are, V.; Kumar, A.; Goyal, V.; Gotad, S.; Ghosh, B.; Gadre, R.; Jamdar, S.; Makde, R. Structures and activities of widely conserved small prokaryotic aminopeptidases-P clarify classification of M24B peptidases (2018), Proteins, 87, 212-225 .